Transcription factor: HNF1A (HNF1 homeobox A)
Organism: Homo sapiens
Source: CollecTRI
Content: signed transcription factor to target gene interactions collected from curated and text-mined resources

Activated targets (149):
- SRC (SRC proto-oncogene, non-receptor tyrosine kinase): ExTRI, NTNU curated (sign from the factor's usual mode); PMID 10978326
- NR5A2 (nuclear receptor subfamily 5 group A member 2): GEREDB (sign from the factor's usual mode); PMID 11595170
- IL17A (interleukin 17A): CytReg; PMID 21935461
- ST6GAL1 (ST6 beta-galactoside alpha-2,6-sialyltransferase 1): TFactS; PMID 1737800
- SLC2A2 (solute carrier family 2 member 2): DoRothEA-A, ExTRI, NTNU curated, TFactS; PMID 10748140, 11978637, 12712243, 15933209, 19336222, 24157454
- CDH17 (cadherin 17): DoRothEA-A, ExTRI, NTNU curated, SIGNOR, TRRUST; PMID 20568120
- HNF1A (HNF1 homeobox A): ExTRI, NTNU curated, TFactS (sign from the factor's usual mode); PMID 7937157, 8290348, 8367288, 8808405, 9822613
- UGT1A7 (UDP glucuronosyltransferase family 1 member A7): ExTRI, NTNU curated, TFactS, TRRUST; PMID 10908299, 20406851
- SLC22A12 (solute carrier family 22 member 12): ExTRI, GEREDB, NTNU curated; PMID 17855651
- PTPN6 (protein tyrosine phosphatase non-receptor type 6): GEREDB (sign from the factor's usual mode); PMID 11279518
- VEGFA (vascular endothelial growth factor A): TRRUST (sign from the factor's usual mode); PMID 21731766
- ALDH3A1 (aldehyde dehydrogenase 3 family member A1): GEREDB (sign from the factor's usual mode); PMID 9882450
- hsa-miR-375-3p: GEREDB (sign from the factor's usual mode); PMID 18433021
- CYP1A2 (cytochrome P450 family 1 subfamily A member 2): ExTRI, TFactS, TRRUST; PMID 14599559, 7723729, 9028875
- SERPING1 (serpin family G member 1): HTRI (sign from the factor's usual mode); PMID 12184632
- FECH (ferrochelatase): TFactS; PMID 10617683
- GLS2 (glutaminase 2): TFactS; PMID 12444921
- ABCC2 (ATP binding cassette subfamily C member 2): ExTRI, NTNU curated; PMID 16670373, 17210751, 20576918
- SLC10A1 (solute carrier family 10 member 1): ExTRI, GEREDB, NTNU curated, TFactS; PMID 12547402, 14701722, 20576918
- CYP2E1 (cytochrome P450 family 2 subfamily E member 1): ExTRI, NTNU curated, TFactS; PMID 12604681, 15488474, 18537186, 7710685
- ALDOB (aldolase, fructose-bisphosphate B): ExTRI, GEREDB, NTNU curated, SIGNOR; PMID 12034748, 1956774, 7843280, 8165139, 8383844
- CEBPA (CCAAT enhancer binding protein alpha): HTRI (sign from the factor's usual mode); PMID 19074951
- SLC23A1 (solute carrier family 23 member 1): ExTRI, GEREDB, NTNU curated; PMID 19741195, 20471816
- APOB (apolipoprotein B): ExTRI, GEREDB, NTNU curated; PMID 1545795
- SLC6A19 (solute carrier family 6 member 19): ExTRI, NTNU curated; PMID 24121511
- MAFA (MAF bZIP transcription factor A): ExTRI, NTNU curated (sign from the factor's usual mode); PMID 21193557
- SLC4A2 (solute carrier family 4 member 2): ExTRI, NTNU curated; PMID 14575719
- UGT1A1 (UDP glucuronosyltransferase family 1 member A1): ExTRI, GEREDB, NTNU curated, SIGNOR, TRRUST; PMID 10462540, 16399341, 18172616, 19541828, 20096102, 9052741
- GATA3 (GATA binding protein 3): GEREDB; PMID 19648923
- HNF4A (hepatocyte nuclear factor 4 alpha): DoRothEA-A, ExTRI, NTNU curated, TFactS; PMID 11522818, 11585914, 11717395
- CPB2 (carboxypeptidase B2): ExTRI, GEREDB, NTNU curated; PMID 17593031
- POU2F1 (POU class 2 homeobox 1): ExTRI, NTNU curated; PMID 23922447
- DDC (dopa decarboxylase): TFactS; PMID 8626808
- ABCA1 (ATP binding cassette subfamily A member 1): ExTRI, NTNU curated (sign from the factor's usual mode); PMID 11839742
- SLC22A9 (solute carrier family 22 member 9): DoRothEA-A, ExTRI, HTRI, NTNU curated, SIGNOR, TRRUST; PMID 20829431
- SLC10A2 (solute carrier family 10 member 2): ExTRI, NTNU curated; PMID 12055195
- CSRP1 (cysteine and glycine rich protein 1): TRRUST (sign from the factor's usual mode); PMID 18292576
- HGFAC (HGF activator): ExTRI, NTNU curated (sign from the factor's usual mode); PMID 22877752
- PCSK9 (proprotein convertase subtilisin/kexin type 9): ExTRI, GEREDB, NTNU curated; PMID 19687008
- APOM (apolipoprotein M): ExTRI, NTNU curated, TRRUST; PMID 14633861, 21454713
- CYP3A4 (cytochrome P450 family 3 subfamily A member 4): DoRothEA-A, HTRI; PMID 14742674
- GSTA2 (glutathione S-transferase alpha 2): ExTRI, NTNU curated, TFactS; PMID 14561216, 15155840
- NCR1 (natural cytotoxicity triggering receptor 1): ExTRI, NTNU curated (sign from the factor's usual mode); PMID 24038093
- DPP4 (dipeptidyl peptidase 4): ExTRI, NTNU curated; PMID 10733933, 16781669, 9931303
- CYP27A1 (cytochrome P450 family 27 subfamily A member 1): ExTRI, NTNU curated, TFactS; PMID 10528998, 11406622
- XBP1 (X-box binding protein 1): ExTRI, NTNU curated; PMID 21784843
- TTR (transthyretin): ExTRI, NTNU curated; PMID 20735474
- PKLR (pyruvate kinase L/R): ExTRI, NTNU curated; PMID 16204235, 2246264, 8314745
- NPC1L1 (NPC1 like intracellular cholesterol transporter 1): ExTRI, NTNU curated; PMID 20460578
- RUNX2 (RUNX family transcription factor 2): GEREDB (sign from the factor's usual mode); PMID 16043491
- IGFBP1 (insulin like growth factor binding protein 1): DoRothEA-A, ExTRI, GEREDB, HTRI, NTNU curated, TRRUST; PMID 7678342, 7683517, 7684229, 7692852, 9369450
- MTTP (microsomal triglyceride transfer protein): DoRothEA-A, ExTRI, HTRI, NTNU curated, TRRUST; PMID 15337761, 18697801, 22357705
- CYP7A1 (cytochrome P450 family 7 subfamily A member 1): DoRothEA-A, ExTRI, NTNU curated; PMID 10403849, 15933209
- LPA (lipoprotein(a)): TFactS; PMID 8051057
- PROS1 (protein S): ExTRI, NTNU curated (sign from the factor's usual mode); PMID 17061980
- APOA2 (apolipoprotein A2): ExTRI, NTNU curated; PMID 8369280
- UCP2 (uncoupling protein 2): GEREDB; PMID 10944108
- INS (insulin): DoRothEA-A, ExTRI, NTNU curated, TFactS; PMID 10331424, 10491332, 1142872, 11428722, 11994285, 12712243, 1380153, 14521933, 15933209, 17116178, 17210751, 18949455 and 1 more
- SLCO2B1 (solute carrier organic anion transporter family member 2B1): ExTRI, NTNU curated; PMID 16489487
- SCD (stearoyl-CoA desaturase): TFactS; PMID 11414710, 7480063
- MIA2 (MIA SH3 domain ER export factor 2): DoRothEA-A, GEREDB; PMID 12586826, 17881540
- SLC22A24 (solute carrier family 22 member 24): ExTRI, NTNU curated (sign from the factor's usual mode); PMID 20829431
- SLC35A2 (solute carrier family 35 member A2): ExTRI (sign from the factor's usual mode); PMID 9052741
- FABP2 (fatty acid binding protein 2): ExTRI, GEREDB, NTNU curated, TFactS; PMID 18440731
- CFTR (CF transmembrane conductance regulator): ExTRI, GEREDB, NTNU curated, Pavlidis2021; PMID 17848139, 19782160
- RPS15 (ribosomal protein S15): ExTRI (sign from the factor's usual mode); PMID 9822613
- SLC5A1 (solute carrier family 5 member 1): ExTRI, NTNU curated; PMID 18656622, 19722712, 20600102
- AGT (angiotensinogen): ExTRI, HTRI, NTNU curated; PMID 1515023, 17475670, 20978123
- SPINK1 (serine peptidase inhibitor Kazal type 1): ExTRI, NTNU curated (sign from the factor's usual mode); PMID 21610753
- G6PC1 (glucose-6-phosphatase catalytic subunit 1): DoRothEA-A, ExTRI, NTNU curated; PMID 10766845, 11544200, 11864989, 12760745, 15933209, 9839806
- MIR107 (microRNA 107): GEREDB (sign from the factor's usual mode); PMID 18433021
- S100G (S100 calcium binding protein G): ExTRI, GEREDB, NTNU curated; PMID 15217781, 18032476
- UGT1A9 (UDP glucuronosyltransferase family 1 member A9): DoRothEA-A, ExTRI, GEREDB, HTRI, NTNU curated, SIGNOR, TRRUST; PMID 15044625, 17264800
- SI (sucrase-isomaltase): ExTRI, NTNU curated, TFactS; PMID 11408257, 12060663, 17466947, 8006012, 9806892
- HSPA5 (heat shock protein family A (Hsp70) member 5): ExTRI, NTNU curated; PMID 21784843
- ADH1A (alcohol dehydrogenase 1A (class I), alpha polypeptide): TFactS; PMID 1620113
- SLC22A10 (solute carrier family 22 member 10 (gene/pseudogene)): DoRothEA-A, HTRI, SIGNOR, TRRUST; PMID 20829431
- NR1I2 (nuclear receptor subfamily 1 group I member 2): ExTRI, NTNU curated (sign from the factor's usual mode); PMID 14586772
- UGT1A3 (UDP glucuronosyltransferase family 1 member A3): ExTRI, NTNU curated (sign from the factor's usual mode); PMID 17050649
- IAPP (islet amyloid polypeptide): ExTRI, GEREDB, NTNU curated (sign from the factor's usual mode); PMID 14521933, 15566941
- CLCN5 (Cl-/H+ antiporter 5): ExTRI, NTNU curated; PMID 20810608
- GCK (glucokinase): ExTRI, NTNU curated, TFactS; PMID 11460882
- ACE2 (angiotensin converting enzyme 2): ExTRI, NTNU curated; PMID 24100303
- SLC5A2 (solute carrier family 5 member 2): ExTRI, NTNU curated, TFactS; PMID 11269503, 17962340
- DBP (D-box binding PAR bZIP transcription factor): ExTRI, NTNU curated (sign from the factor's usual mode); PMID 17785430
- AFP (alpha fetoprotein): ExTRI, NTNU curated, SIGNOR; PMID 11314020, 14522900, 14699509, 15716018, 1718972, 18194454, 2479822, 7518671, 7549116, 9792724
- SLC17A1 (solute carrier family 17 member 1): ExTRI, NTNU curated; PMID 12367519
- CTNNB1 (catenin beta 1): GEREDB (sign from the factor's usual mode); PMID 19648923
- IFNG (interferon gamma): GEREDB; PMID 19648923
- CYP2B6 (cytochrome P450 family 2 subfamily B member 6): ExTRI (sign from the factor's usual mode); PMID 8751713
- SLC22A1 (solute carrier family 22 member 1): ExTRI, NTNU curated (sign from the factor's usual mode); PMID 23922447
- OAT (ornithine aminotransferase): ExTRI, NTNU curated (sign from the factor's usual mode); PMID 20829431
- LIPC (lipase C, hepatic type): ExTRI, NTNU curated (sign from the factor's usual mode); PMID 16603721
- ANPEP (alanyl aminopeptidase, membrane): ExTRI, NTNU curated; PMID 7908650
- MUC4 (mucin 4, cell surface associated): ExTRI, GEREDB, NTNU curated (sign from the factor's usual mode); PMID 17037983
- CYP2C9 (cytochrome P450 family 2 subfamily C member 9): ExTRI, NTNU curated; PMID 8060996
- NT5E (5'-nucleotidase ecto): TRRUST (sign from the factor's usual mode); PMID 10428853
- FABP1 (fatty acid binding protein 1): ExTRI, NTNU curated, TRRUST; PMID 14715527, 20357450
- CIP2A (cellular inhibitor of PP2A): ExTRI (sign from the factor's usual mode); PMID 21266512
- NAGS (N-acetylglutamate synthase): ExTRI, NTNU curated (sign from the factor's usual mode); PMID 22383952
- CDH1 (cadherin 1): ExTRI (sign from the factor's usual mode); PMID 9153225
- CLDN2 (claudin 2): ExTRI, NTNU curated, TFactS; PMID 11934881, 15389642
- TNF (tumor necrosis factor): GEREDB (sign from the factor's usual mode); PMID 19080501
- B3GALT5 (beta-1,3-galactosyltransferase 5): ExTRI, GEREDB, NTNU curated; PMID 12855703, 14534330
- SLC26A3 (solute carrier family 26 member 3): GEREDB (sign from the factor's usual mode); PMID 20388655
- ACAT2 (acetyl-CoA acetyltransferase 2): ExTRI, NTNU curated, TFactS, TRRUST; PMID 15961790, 16274362, 19478207
- NR1H4 (nuclear receptor subfamily 1 group H member 4): ExTRI, HTRI, NTNU curated; PMID 17507182, 22290433
- PAX4 (paired box 4): ExTRI, GEREDB, NTNU curated, TFactS; PMID 12837760
- PKHD1 (PKHD1 ciliary IPT domain containing fibrocystin/polyductin): ExTRI, NTNU curated; PMID 15067314
- UGT2B7 (UDP glucuronosyltransferase family 2 member B7): DoRothEA-A, ExTRI, HTRI, NTNU curated, TFactS, TRRUST; PMID 10779377, 16788384, 9052741
- MTR (5-methyltetrahydrofolate-homocysteine methyltransferase): HTRI (sign from the factor's usual mode); PMID 18697801
- APOH (apolipoprotein H): ExTRI, GEREDB, NTNU curated, TFactS; PMID 14984368, 17854747
- FGL1 (fibrinogen like 1): TFactS; PMID 19304666
- SERPINA6 (serpin family A member 6): ExTRI (sign from the factor's usual mode); PMID 9089658
- UGT2B15 (UDP glucuronosyltransferase family 2 member B15): ExTRI, NTNU curated; PMID 12065766
- AFM (afamin): ExTRI, NTNU curated; PMID 20979532
- FGFR4 (fibroblast growth factor receptor 4): ExTRI, NTNU curated; PMID 12447688
- SLCO1B3 (solute carrier organic anion transporter family member 1B3): ExTRI, NTNU curated, SIGNOR, TRRUST; PMID 16741617
- PAH (phenylalanine hydroxylase): ExTRI, GEREDB, NTNU curated (sign from the factor's usual mode); PMID 11762195, 20943816
- PCK1 (phosphoenolpyruvate carboxykinase 1): ExTRI, NTNU curated; PMID 14585510, 7935427, 9039828
- LCT (lactase): ExTRI, NTNU curated, TFactS, TRRUST; PMID 10092306, 10677375, 12011060, 9582375
- GPR39 (G protein-coupled receptor 39): ExTRI, GEREDB, NTNU curated, TRRUST; PMID 17488974, 19213833
- GJB1 (gap junction protein beta 1): ExTRI, GEREDB, NTNU curated, TFactS; PMID 10760574, 12413486, 12850269
- F8 (coagulation factor VIII): GEREDB (sign from the factor's usual mode); PMID 8628260
- UGT2B17 (UDP glucuronosyltransferase family 2 member B17): DoRothEA-A, ExTRI, GEREDB, HTRI, NTNU curated, TRRUST; PMID 11191885, 12065766
- TYR (tyrosinase): ExTRI, NTNU curated; PMID 12565907
- UGT1A10 (UDP glucuronosyltransferase family 1 member A10): DoRothEA-A, ExTRI, HTRI, NTNU curated, SIGNOR, TRRUST; PMID 15044625, 15364550, 24239897
- MMP7 (matrix metallopeptidase 7): TFactS; PMID 12851697
- PROC (protein C, inactivator of coagulation factors Va and VIIIa): DoRothEA-A, ExTRI, NTNU curated, TFactS (sign from the factor's usual mode); PMID 11140943, 15933209, 7881411, 8945631, 9553065
- GUCA2A (guanylate cyclase activator 2A): ExTRI, NTNU curated, TFactS; PMID 9357824
- ALB (albumin): DoRothEA-A, ExTRI, HTRI, NTNU curated, TFactS, TRRUST; PMID 10542313, 11939905, 12760745, 1321810, 14561216, 1487491, 15598887, 1685988, 1942067, 22196858, 2736625, 7519016 and 5 more
- SLC22A8 (solute carrier family 22 member 8): ExTRI, NTNU curated; PMID 16793932
- MGAM (maltase-glucoamylase): ExTRI, NTNU curated; PMID 20425755
- PDX1 (pancreatic and duodenal homeobox 1): DoRothEA-A, ExTRI, HTRI, NTNU curated, TFactS; PMID 11278466, 11590182
- SERPINA7 (serpin family A member 7): GEREDB (sign from the factor's usual mode); PMID 8196173
- IL17F (interleukin 17F): CytReg; PMID 21935461
- SLCO1B1 (solute carrier organic anion transporter family member 1B1): ExTRI, NTNU curated; PMID 11483603, 12601360, 17932728
- UGT1A4 (UDP glucuronosyltransferase family 1 member A4): ExTRI, NTNU curated (sign from the factor's usual mode); PMID 17050649
- AKR1C4 (aldo-keto reductase family 1 member C4): DoRothEA-A, ExTRI, GEREDB, HTRI, NTNU curated, SIGNOR, TFactS, TRRUST; PMID 11284743, 12220531, 2044952
- UGT1A8 (UDP glucuronosyltransferase family 1 member A8): DoRothEA-A, ExTRI, HTRI, NTNU curated, SIGNOR, TRRUST; PMID 15044625, 15364550
- SLCO1A2 (solute carrier organic anion transporter family member 1A2): ExTRI, GEREDB, NTNU curated; PMID 17724432, 20576918
- IGF1 (insulin like growth factor 1): DoRothEA-A, ExTRI, NTNU curated, SIGNOR; PMID 10050749, 11544200, 12031966, 15933209, 17210751, 7836361, 8584026, 8943227
- CRP (C-reactive protein): DoRothEA-A, ExTRI, HTRI, NTNU curated, TRRUST (sign from the factor's usual mode); PMID 18292576, 19280766, 21176092, 8703909
- SERPINA1 (serpin family A member 1): ExTRI, NTNU curated; PMID 10330009, 2020548, 2844524, 3262058, 3263567
- UGT1A6 (UDP glucuronosyltransferase family 1 member A6): DoRothEA-A, ExTRI, GEREDB, NTNU curated, TFactS; PMID 11544200, 12946651, 15933209, 16399343
- PRODH2 (proline dehydrogenase 2): ExTRI, NTNU curated (sign from the factor's usual mode); PMID 15581617
- C4BPA (complement component 4 binding protein alpha): ExTRI, GEREDB, NTNU curated; PMID 7772049
- SPP1 (secreted phosphoprotein 1): ExTRI, GEREDB, NTNU curated (sign from the factor's usual mode); PMID 11522780, 19901966
- CD3E (CD3 epsilon subunit of T-cell receptor complex): ExTRI (sign from the factor's usual mode); PMID 8836737

Repressed targets (6):
- GSTA1 (glutathione S-transferase alpha 1): ExTRI, NTNU curated, TFactS; PMID 12386123, 17021248
- TM4SF1 (transmembrane 4 L six family member 1): TRRUST; PMID 18697801
- GSTK1 (glutathione S-transferase kappa 1): ExTRI, NTNU curated; PMID 8118822
- OGDH (oxoglutarate dehydrogenase): GEREDB; PMID 10944108
- APOA1 (apolipoprotein A1): ExTRI, NTNU curated; PMID 8290348
- APOC3 (apolipoprotein C3): ExTRI, NTNU curated; PMID 8290348
